Relations of Homo sapiens SCRT1 in Comparative Toxicogenomics Database, through Pathway Commons

SCRT1 is affected by (-)-epigallocatechin 3-gallate [PMID 22079256]; Licochalcone B [PMID 33647349]; N(alpha)-methyl-L-tryptophan [PMID 31054353]; benzo[a]pyrene [PMID 27901495]; formaldehyde [PMID 27905399]; niclosamide [PMID 36318118]; potassium chromate [PMID 22079256]; thimerosal [PMID 27188386]; valproic acid [PMID 29154799].